Regulon: PdxQ regulon
Organism: Saccharopolyspora erythraea NRRL 2338
Source: RegPrecise 3
Regulator type: Transcription factor
Size: 2 genes in 2 operons
Method: comparative genomics reconstruction; positions are relative to the first gene's start codon
Biological process: Pyridoxine/pyridoxal homeostasis; Metabolite transport
Effector: Pyridoxal-5-phosphate
Regulator family: GntR/MocR
Regulator locus tag: SACE_2681
Regulog: PdxQ - Frankineae/Propionibacterineae/Pseudonocardiaceae

Regulated operons:
Operon pdxQ
  Site: AGCGCTACTGT-(15)-ACGATAGCAGC at -19 (score 8.7)
  pdxQ (SACE_2681): Transcriptional regulator, GntR family
Operon PF00892
  Site: GCTGCTATCGT-(15)-ACAGTAGCGCT at -100 (score 8.7)
  PF00892 (SACE_2682): Permease of the drug/metabolite transporter (DMT) superfamily
